A biosynthetic gene cluster
Organism: Streptomyces sp. FXJ1.172 (NCBI taxon 710705)
Biosynthetic class: NRPS, Type I (thioesterases WEO94728.1 (Type I), WEO94730.1 (Type I); release by macrolactonization [doi:10.1002/ejoc.201600297])
Locus: CP119133.2, positions 2759466-2815120. Evidence linking the locus to the compound: Correlation of genomic and metabolomic data [doi:10.1002/ejoc.201600297]
Annotation: completeness unknown, quality questionable.

References: doi:10.1002/ejoc.201600297

This cluster makes NC-1 (MIBiG BGC0003360).

Compounds
NC-1: C42H61N7O16, 919.4253 Da; SMILES O[C@@H](CCCC)[C@@H]1[C@@H](O1)C2=C(/C=C/C(N[C@@H]([C@H](OC([C@@H](NC(CNC([C@@H](CC(O)=O)NC([C@@H](NC([C@H](NC[C@H]([C@@H](C)O)N)CC(C)C)=O)CO3)=O)=O)=O)CO)=O)C)C3=O)=O)C=CC=C2; bioactivity: Antibiotic (antibacterial); structure evidence: Mass spectrometry [doi:10.1002/ejoc.201600297]; NMR [doi:10.1002/ejoc.201600297]; X-ray crystallography [doi:10.1002/ejoc.201600297]; database ids pubchem:132819589, pubchem:177617688